XN in pancreatic cancer
Xanthohumol-mediated suppression of Notch1 signaling is associated with antitumor activity in human pancreatic cancer cells. Selvi Kunnimalaiyaan, et al. Mol Cancer Ther. ;14(6):1395-1403. PMC4554525, F6

Proposed mechanism of XN in pancreatic cancer. Schematic representation of XN induced apoptosis through Notch1 signaling pathway.

Text mining of the figure suggests these Homo sapiens genes: AKT1, NOTCH3, NOTCH2, NOTCH1, CCND1, AKT3, NOTCH4, BIRC5, AKT2, NFKB1
